Relations of Homo sapiens 1-acyl-sn-glycerol 3-phosphate in HumanCyc, through Pathway Commons
Pathway Commons derived these pairs by rule from the database's reactions. Any PMIDs belong to those reactions, and may not test the pair.

1-acyl-sn-glycerol 3-phosphate is produced from 1-monoglyceride.